MNXR199178: canavanine-gamma-lyase

Reaction: (2E)-2-aminobut-2-enoate + H2O = L-homoserine
Mass and charge balanced.
EC numbers: 4.4.1.43 (canavanine-gamma-lyase)

The same reaction in each source database:
- KEGG R13114: (2E)-2-Aminobut-2-enoate + H2O <=> L-Homoserine
- MetaCyc RXN-23609: (2E)-2-aminobut-2-enoate + H2O => L-homoserine
